ALOX15
Type: protein
Organism: Homo sapiens
Identifier: P16050
Protein name: Polyunsaturated fatty acid lipoxygenase ALOX15

Curated causal relations that act on it:
- STAT6 (Signal transducer and activator of transcription 6) up-regulates ALOX15 (indirect).
  Evidence (PMID 12517954; Homo sapiens, A-549 cell): IL-4 has been shown to up-regulate 15-lipoxygenase and produce 15(S)-hydroxyeicosatetraenoic acid (15(S)-HETE) in A549 cells via the Janus kinase/STAT6 pathway under coactivation of CREB binding protein/p300.
- CBP/p300 (complex: EP300, CREBBP) increases the expression of ALOX15 by transcriptional regulation (indirect).
  Evidence (PMID 12517954; Homo sapiens, A-549 cell): IL-4 has been shown to up-regulate 15-lipoxygenase and produce 15(S)-hydroxyeicosatetraenoic acid (15(S)-HETE) in A549 cells via the Janus kinase/STAT6 pathway under coactivation of CREB binding protein/p300.
- CREBBP (Histone lysine acetyltransferase CREBBP) increases the expression of ALOX15 by transcriptional regulation (indirect).
  Evidence (PMID 12517954; Homo sapiens, A-549 cell): In A549 cells activation of 15-LOX by IL-4 required the coactivation of histone acetyltransferases CREB-binding protein/p300 and led to a sizable production of 15(S)-HETE
- EP300 (Histone acetyltransferase p300) increases the expression of ALOX15 by transcriptional regulation (indirect).
  Evidence (PMID 12517954; Homo sapiens, A-549 cell): IL-4 has been shown to up-regulate 15-lipoxygenase and produce 15(S)-hydroxyeicosatetraenoic acid (15(S)-HETE) in A549 cells via the Janus kinase/STAT6 pathway under coactivation of CREB binding protein/p300.